Type: synthetic organic

Targets:
- cytochrome b-245 beta chain [CYBB] (inhibitor, inhibition; pKi 5.9; human; PMID 22041175)
- NADPH oxidase 1 [NOX1] (inhibitor, inhibition, selective; pKi 7.0; human; PMID 22041175)
- NADPH oxidase 4 [NOX4] (inhibitor, inhibition, selective; pKi 7.1; human; PMID 22041175)
- NADPH oxidase 5 [NOX5] (inhibitor, inhibition; pKi 6.4; human; PMID 22041175)

Ligand: compound 7c [PMID: 22041175]